MNXR169155: reaction in the MetaNetX namespace

Reaction: N-acetylneuraminate (MNXM1106046) + a ganglioside GA2 (MNXM162687) = a ganglioside GM2 (MNXM1371023) + H2O (WATER)
Mass and charge balanced.

The same reaction in each source database:
- Rhea 48172: a ganglioside GM2 + H2O = a ganglioside GA2 + N-acetylneuraminate
